Transport AP in Plasmodium falciparum
Subsystem of Plata2010_P_falciparum_iTH366 (BioModels MODEL1007060000), a genome-scale metabolic model of Plasmodium falciparum. It holds 50 reactions and 2 genes.

reaction | equation | compartment | EC | gene rule | PMID
DPCOAtap | Dephospho CoA [apicoplast] ⇌ Dephospho CoA [cytosol] | several | - | - | -
NADPtap | Nicotinamide adenine dinucleotide phosphate [apicoplast] ⇌ Nicotinamide adenine dinucleotide phosphate [cytosol] | several | - | - | -
NADtap | Nicotinamide adenine dinucleotide [apicoplast] ⇌ Nicotinamide adenine dinucleotide [cytosol] | several | - | - | -
NH4tap | Ammonium_H4N [apicoplast] ⇌ Ammonium_H4N [cytosol] | several | - | - | -
O2tap | O2_O2 [apicoplast] ⇌ O2_O2 [cytosol] | several | - | - | -
PA120tap | 1 2 didodecanoyl sn glycerol 3 phosphate [apicoplast] ⇌ 1 2 didodecanoyl sn glycerol 3 phosphate [cytosol] | several | - | - | -
PA140tap | 1 2 ditetradecanoyl sn glycerol 3 phosphate [apicoplast] ⇌ 1 2 ditetradecanoyl sn glycerol 3 phosphate [cytosol] | several | - | - | -
PA141tap | 1 2 ditetradec 7 enoyl sn glycerol 3 phosphate [apicoplast] ⇌ 1 2 ditetradec 7 enoyl sn glycerol 3 phosphate [cytosol] | several | - | - | -
PA160tap | 1 2 dihexadecanoyl sn glycerol 3 phosphate [apicoplast] ⇌ 1 2 dihexadecanoyl sn glycerol 3 phosphate [cytosol] | several | - | - | -
PA161tap | 1 2 dihexadec 9 enoyl sn glycerol 3 phosphate [apicoplast] ⇌ 1 2 dihexadec 9 enoyl sn glycerol 3 phosphate [cytosol] | several | - | - | -
PA180tap | 1 2 dioctadecanoyl sn glycerol 3 phosphate [apicoplast] ⇌ 1 2 dioctadecanoyl sn glycerol 3 phosphate [cytosol] | several | - | - | -
PA181tap | 1 2 dioctadec 11 enoyl sn glycerol 3 phosphate [apicoplast] ⇌ 1 2 dioctadec 11 enoyl sn glycerol 3 phosphate [cytosol] | several | - | - | -
PHEMEtap | Protoheme_C34H30FeN4O4 [apicoplast] ⇌ Protoheme_C34H30FeN4O4 [cytosol] | several | - | - | -
PItap | Phosphate_HO4P [apicoplast] ⇌ Phosphate_HO4P [cytosol] | several | - | - | -
PMTCOAtap | Palmitoyl CoA n C160CoA [apicoplast] ⇌ Palmitoyl CoA n C160CoA [cytosol] | several | - | - | -
PPItap | Diphosphate_HO7P2 [apicoplast] ⇌ Diphosphate_HO7P2 [cytosol] | several | - | - | -
PPP9tap | Protoporphyrin_C34H32N4O4 [apicoplast] ⇌ Protoporphyrin_C34H32N4O4 [cytosol] | several | - | - | -
PPPG9tap | Protoporphyrinogen IX [apicoplast] ⇌ Protoporphyrinogen IX [cytosol] | several | - | - | -
ACCOAtap | Acetyl CoA [apicoplast] ⇌ Acetyl CoA [cytosol] | several | - | - | -
ADPtap | ADP_C10H12N5O10P2 [apicoplast] ⇌ ADP_C10H12N5O10P2 [cytosol] | several | - | - | -
ATPtap | ATP_C10H12N5O13P3 [apicoplast] ⇌ ATP_C10H12N5O13P3 [cytosol] | several | - | - | -
CMPtap | CMP_C9H12N3O8P [apicoplast] ⇌ CMP_C9H12N3O8P [cytosol] | several | - | - | -
CO2tap | CO2_CO2 [apicoplast] ⇌ CO2_CO2 [cytosol] | several | - | - | -
COA10tap | Decanoyl CoA n C100CoA [apicoplast] ⇌ Decanoyl CoA n C100CoA [cytosol] | several | - | - | -
COA1tap | Octanoyl CoA n C80CoA [apicoplast] ⇌ Octanoyl CoA n C80CoA [cytosol] | several | - | - | -
COA2tap | Hexanoyl CoA n C60CoA [apicoplast] ⇌ Hexanoyl CoA n C60CoA [cytosol] | several | - | - | -
COA3tap | 5 Amino 4 oxopentanoate [apicoplast] ⇌ 5 Amino 4 oxopentanoate [cytosol] | several | - | - | -
COA4tap | Octadecenoyl CoA n C181CoA [apicoplast] ⇌ Octadecenoyl CoA n C181CoA [cytosol] | several | - | - | -
COA5tap | Stearoyl CoA n C180CoA [apicoplast] ⇌ Stearoyl CoA n C180CoA [cytosol] | several | - | - | -
COA6tap | Hexadecenoyl CoA n C161CoA [apicoplast] ⇌ Hexadecenoyl CoA n C161CoA [cytosol] | several | - | - | -
COA7tap | Tetradecenoyl CoA n C141CoA [apicoplast] ⇌ Tetradecenoyl CoA n C141CoA [cytosol] | several | - | - | -
COA8tap | Tetradecanoyl CoA n C140CoA [apicoplast] ⇌ Tetradecanoyl CoA n C140CoA [cytosol] | several | - | - | -
COA9tap | Dodecanoyl CoA n C120CoA [apicoplast] ⇌ Dodecanoyl CoA n C120CoA [cytosol] | several | - | - | -
COAtap | Coenzyme A [apicoplast] ⇌ Coenzyme A [cytosol] | several | - | - | -
CPPPG3tap | Coproporphyrinogen III [apicoplast] ⇌ Coproporphyrinogen III [cytosol] | several | - | - | -
CTPtap | CTP_C9H12N3O14P3 [apicoplast] ⇌ CTP_C9H12N3O14P3 [cytosol] | several | - | - | -
DHAPtap | Phosphate_HO4P [apicoplast] + Dihydroxyacetone phosphate [cytosol] → Phosphate_HO4P [cytosol] + Dihydroxyacetone phosphate [apicoplast] | several | - | PFE0410w | -
DMPPtap | Dimethylallyl diphosphate [apicoplast] ⇌ Dimethylallyl diphosphate [cytosol] | several | - | - | -
FE2tap | Fe2_Fe [apicoplast] ⇌ Fe2_Fe [cytosol] | several | - | - | -
H2Otap | H2O_H2O [apicoplast] ⇌ H2O_H2O [cytosol] | several | - | - | -
HCO3tap | Bicarbonate_CHO3 [apicoplast] ⇌ Bicarbonate_CHO3 [cytosol] | several | - | - | -
HMBILtap | Hydroxymethylbilane_C40H38N4O17 [apicoplast] ⇌ Hydroxymethylbilane_C40H38N4O17 [cytosol] | several | - | - | -
Htap | H_H [apicoplast] ⇌ H_H [cytosol] | several | - | - | -
IPDPtap | Isopentenyl diphosphate [apicoplast] ⇌ Isopentenyl diphosphate [cytosol] | several | - | - | -
NADHtap | Nicotinamide adenine dinucleotide reduced [apicoplast] ⇌ Nicotinamide adenine dinucleotide reduced [cytosol] | several | - | - | -
NADPHtap | Nicotinamide adenine dinucleotide phosphate reduced [apicoplast] ⇌ Nicotinamide adenine dinucleotide phosphate reduced [cytosol] | several | - | - | -
PEPPItap | Phosphate_HO4P [apicoplast] + Phosphoenolpyruvate_C3H2O6P [cytosol] → Phosphate_HO4P [cytosol] + Phosphoenolpyruvate_C3H2O6P [apicoplast] | several | - | PFE1510c | -
DXYL5Ptap | 1 deoxy D xylulose 5 phosphate [apicoplast] ⇌ 1 deoxy D xylulose 5 phosphate [cytosol] | several | - | - | -
AMPtap | AMP_C10H12N5O7P [apicoplast] ⇌ AMP_C10H12N5O7P [cytosol] | several | - | - | -
HXAtap | Hexanoate n C60 [cytosol] ⇌ Hexanoate n C60 [apicoplast] | several | - | - | -